A human disease entry

[Genes]
* EWSR1-ATF1 (translocation) (activating transcription factor 1)

This disease is Clear cell sarcoma of soft tissue.
KEGG disease H00052
Category: Cancer

Soft tissue sarcomas account for only about 1% of all malignant diseases and there are less than 8,700 new cases per year in the United States. Clear cell sarcoma (CCS), a highly malignant tumor of deep soft tissues is perhaps the rarest of these. CCS is characterized by the translocation t(12;22)(q13;q12). This translocation rearranges the ATF1 gene at 12q13 and the EWSR1 gene at 22q12, originating an EWSR1/ATF1 fusion gene. Given its specificity, this genetic aberration is considered pathognomonic for CCS and can be used as a diagnostic marker of this neoplasia.

[Parent group]
* Solid tumor
* Soft tissue sarcomas

[Classification]
* Human diseases in ICD-11 classification > 02 Neoplasms > Malignant neoplasms, except primary neoplasms of lymphoid, haematopoietic, central nervous system or related tissues > Malignant neoplasms, stated or presumed to be primary, of specified sites, except of lymphoid, haematopoietic, central nervous system or related tissues > Malignant mesenchymal neoplasms > 2B5K  Unspecified malignant soft tissue tumours or sarcomas of bone or articular cartilage of other or unspecified sites

[Cross-references]
* ICD-11: 2B5K
* MeSH: D018227

[References]
* Malchau SS et al. Clear cell sarcoma of soft tissues. J Surg Oncol 95:519-22 (2007) doi:10.1002/jso.20730
* Teixeira MR et al. Karyotypic divergence and convergence in two synchronous lung metastases of a clear cell sarcoma of tendons and aponeuroses with t(12;22)(q13;q12) and type 1 EWS/ATF1. Cancer Genet Cytogenet 145:121-5 (2003) PMID:12935923 [description, gene, marker]
* Letson GD and Muro-Cacho CA. Genetic and molecular abnormalities in tumors of the bone and soft tissues. Cancer Control 8:239-51 (2001) PMID:11378650 [gene, tumor type]
* Helman LJ and Meltzer P. Mechanisms of sarcoma development. Nat Rev Cancer 3:685-94 (2003) doi:10.1038/nrc1168
* Fisher C. Current aspects of the pathology of soft tissue sarcomas. Semin Radiat Oncol 9:315-27 (1999) doi:10.1053/SRAO00900315
* Kim YC et al. Myxoid clear cell sarcoma. Am J Dermatopathol 27:51-5 (2005) PMID:15677980 [marker]
* Tong TR et al. Clear-cell sarcoma diagnosis by fine-needle aspiration: cytologic, histologic, and ultrastructural features; potential pitfalls; and literature review. Diagn Cytopathol 26:174-80 (2002) PMID:11892024 [marker]
* Creager AJ et al. Cytologic features of clear cell sarcoma (malignant melanoma) of soft parts: a study of fine-needle aspirates and exfoliative specimens. Am J Clin Pathol 117:217-24 (2002) PMID:11863218 [marker]
